Proposed scenario of the altered mechanisms driven by HFD/IPA treatment
High-Fat Diet Leads to Reduced Protein O-GlcNAcylation and Mitochondrial Defects Promoting the Development of Alzheimer’s Disease Signatures. Ilaria Zuliani, et al. Int J Mol Sci. 2021 Apr;22(7):3746. PMC8038495, F9

Proposed scenario of the altered mechanisms driven by HFD/IPA treatment. According to our data, nutrient overload results in defective insulin signaling both in HFD mice and IPA-treated SHSY-5Y cells, which translate into reduced glycolytic and mitochondrial metabolism. In turn, mitochondrial defects are responsible for impaired bioenergetic and increased ADP/ATP ratios that activate AMPK, a key GFAT1 inhibitor, leading to the reduced entrance of nutrients into the hexosamine biosynthetic pathway (HBP). GFAT1 inhibition, together with insulin resistance-driven nutrient deprivation, is responsible for the impairment of the HBP flux and the consequent reduction of the overall levels of O-GlcNAcylated proteins. The disruption of O-GlcNAc homeostasis is associated with altered OGT PTMs that could further exacerbate the efficiency of O-GlcNAc cycling. In addition, the reduction of Complex I-specific O-GlcNAcylation may represent a key aspect involved in exacerbating the alterations mitochondrial energetic profile.

Text mining of the figure suggests these Homo sapiens genes: IRS1, OGA, OGT
